Kinetic measurements of one enzymatic reaction
Comamonas testosteroni: 3alpha-hydroxysteroid dehydrogenase (B-specific) (EC 1.1.1.50).
  - forward direction; pH 7; Km(3-Dehydroecdysone) 2.5e-05 M, concentration(NADH) 0.0002 M, Vmax 1.667e-05 mol s^-1 g^-1
  - forward direction; pH 7; Km(3-Dehydroecdysone) 3.5e-05 M, concentration(NADH) 0.0002 M, Vmax 8.333e-06 mol s^-1 g^-1
Pseudomonas sp.: 3alpha-hydroxysteroid dehydrogenase (B-specific) (EC 1.1.1.50).
  - forward direction; pH 7; Vmax 2e-05 mol s^-1 g^-1, concentration(NADH) 0.0002 M, Km(3-Dehydroecdysone) 2.8e-05 M

Reaction: NADH + H+ + 3-Dehydroecdysone <-> NAD+ + Ecdysone (SABIO-RK)
MetaNetX Reaction: MNXR172853